Organism: Xenopus laevis
Source: iPTMnet
Note: the organism is that of the substrates

Substrates (phosphorylation sites) (1):
- h2ax.S (H2A.X variant histone S homeolog): Y139 (UniProt); PMID 19092802

Enzyme: WSTF
